Pathway figure: Regulation of type I interferon signaling pathway by duck TRAF3s (duTRAF3s) in duck cells
Paper: Negative Regulation of Interferon-β Production by Alternative Splicing of Tumor Necrosis Factor Receptor-Associated Factor 3 in Ducks. Xiaoqin Wei, et al. Front Immunol. 2018;9:409. PMC5863512, F9
Possible Homo sapiens genes, matched automatically to the figure's text: IFNA7, IFNA10, IFNA13, IFNA4, IFNA6, IFNA14, IFNA16, IFNA8, IFNK, IFNW1, IFNB1, IFNA2, TRAF3, IFNA1, IFNA17, IFNA5, IFNA21

Caption: Model for regulation of type I interferon signaling pathway by duck TRAF3s (duTRAF3s) in duck cells. In duck RIG-I-like receptors, signaling pathway, after duRIG-I/duMDA5 recognizes pathogen-associated molecular patterns (PAMPs), results in the recruitment of duMAVS, which in turn recruits duTRAF3 homotrimers and then induces the activation of type I interferon response; following recognition of PAMPs, duTLR3 interacts with duTRIF, and then duTRIF recruits homotrimeric duTRAF3 proteins to activate type I interferon promoter. Spliced isoform of duTRAF3 (duTRAF3-S) interacts with duTRAF3, which impairs the homotrimeric structural of duTRAF3. The formation of duTRAF3–duTRAF3-S hetero-oligomerization blocks the interaction between duTRAF3 and duMAVS or duTRIF and then attenuates the activation of type I interferon pathway.
